MNXR164487: reaction in the MetaNetX namespace

Reaction: 2 a reduced ferredoxin [iron-sulfur] cluster + 2 H(+) + O2 + deoxypseudomonic acid B-[mAcpE] = 2 an oxidized ferredoxin [iron-sulfur] cluster + deoxymupirocin P-[acp] + 2 H2O
Mass and charge balanced.
EC numbers: 1.14.15.M8

The same reaction in each source database:
- MetaCyc RXN-19867: deoxypseudomonic acid B-[mAcpE] + dioxygen + 2 a reduced ferredoxin [iron-sulfur] cluster + 2 H+ => deoxymupirocin P-[acp] + 2 H2O + 2 an oxidized ferredoxin [iron-sulfur] cluster
